Zfyve16: innate immunity interactions
Curated in InnateDB. Organism: Mus musculus.

Smad1 interacts with Zfyve16 (physical association). coimmunoprecipitation, skeletal muscle myoblast, myoblast cell line, PMID 17356069